Pathway figure: Hippo pathway and the role of YAP and TAZ in mechanotransduction of SC activity
Paper: Interactions between Growth of Muscle and Stature: Mechanisms Involved and Their Nutritional Sensitivity to Dietary Protein: The Protein-Stat Revisited. D Joe Millward. Nutrients. 2021 Mar;13(3):729. PMC7996181, F8
Text mining of the figure suggests these Homo sapiens genes: LPA, NF2, MST1, RHO, LATS1, LATS2, AMOT, PATJ, PTEN, TEAD1, TEAD2, TEAD4, TEAD3

Caption: The hippo pathway and the role of YAP and TAZ in mechanotransduction of SC activity. The core components of the hippo pathway are serine/threonine kinases Mammalian Ste20-like 1/2 kinase (MST1/2) and large tumour suppressor 1/2 kinase (LATS1/2), which act to phosphorylate YAP (Yes-associated protein) and TAZ (transcriptional co-activator with PDZ binding motif), to determine the activation state of the pathway. When YAP and TAZ are unphosphorylated they are active and able to enter the nucleus and activate transcriptional enhancer factor, (TEAD)-mediated gene expression. After phosphorylation by LATS1/2 kinase, YAP binds to 14-3-3 proteins, leading to its cytoplasmic retention and also to its degradation. YAP activity is regulated by the actin cytoskeleton which inhibits YAP/TAZ phosphorylation and which is linked to the ECM via integrins. Actin stress fibres connect to the lamin meshwork in the nucleus via the LINC-complex, (Linker of Nucleoskeleton and Cytoskeleton). Rho GPTases are regulated by G-protein coupled receptor signalling which in turn regulates actin dynamics and YAP activity (dashed lines). Actin-binding proteins, like angiomotin (AMOT) or neurofibromin 2 (NF2/Merlin) are also known to regulate YAP activity, either through LATS or by direct interaction with YAP. Akt, a key regulator of the IGF-1-mTOR pathway, also binds to actin stress fibres and crosstalks to the Hippo pathway by interacting with MST1/2 and by YAP-induced expression of a microRNA (miR-29) which inhibits the inhibition of Akt by targeting the phosphatase and tensin homolog, PTEN. Copied and modified from Fischer et al. 2016 [] with extra detail from [].
